Ligand: diazepam
Type: synthetic organic, approved drug

Targets:
1. GABAA receptor α1 subunit [GABRA1] (allosteric modulator, positive, non-selective; pKi 7.8; human; PMID 2551039)
2. GABAA receptor α2 subunit [GABRA2] (allosteric modulator, positive, non-selective; pKi 7.8; human; PMID 2551039)
3. GABAA receptor α3 subunit [GABRA3] (allosteric modulator, positive, non-selective; pKi 7.8; human; PMID 2551039)
4. TRH1 receptor [Trhr] (antagonist; pKi 5.2; rat; PMID 2566295)